# CREB3L1
Type: protein
Organism: Homo sapiens
Identifier: Q96BA8
Protein name: Cyclic AMP-responsive element-binding protein 3-like protein 1

Targets:
CREB3L1 up-regulates the activity of CREB3L1 by binding. PMID 12805554
CREB3L1 increases the expression of OXT by transcriptional regulation (indirect). PMID 35051932